RNF2: pathway-derived functional interactions
Reactome functional interaction network. Organism: Homo sapiens.

- RNF2 acts on [catalysis, shared input] SUMO1, UBE2I.
- RNF2 acts on [catalysis] CASP8AP2, CETN2, CTBP1, DNMT3A, HNRNPK, SUMO2, SUMO3.
- RNF2 inhibits (-) and is acted on by [activation, inhibition] KDM6B.
- RNF2 is acted on by [catalysis] MAPK11, MAPK14, MAPKAPK3.
- RNF2 is functionally linked, without direction, to [same complex, shared input] CBX3, E2F6, EHMT1, EHMT2, H3-3A, H3C1, H3C15, H4C1, L3MBTL2, MAX, MGA, PCGF6, TFDP1.
- RNF2 is functionally linked, without direction, to [same complex] AUTS2, BMI1, CBX2, CBX4, CBX6, CBX8, CSNK2A1, CSNK2A2, CSNK2B, PCGF2, PCGF5, PHC1, PHC2, PHC3, RING1, RYBP, SCMH1, YAF2.